Olfr1098 (MGI:MGI:3030932)
GO-CAM causal activity model. Organism: Mus musculus.

Annotated activities:
- Or8h8 acts causally upstream of or within G protein-coupled receptor signaling pathway [PMID 14611657]
- Or8h8 acts causally upstream of or within sensory perception of smell [PMID 14611657]
- Or8h8 has olfactory receptor activity [PMID 14611657]
Other statements:
- Or8h8 (located in membrane) [PMID 14611657]